Caption: Pathway map of starch and sucrose metabolism. Sequences presumed to have been captured in the full-length library are shown in red. Arabidopsis genes not captured in cassava with this library are presented in green.
Paper: Sequencing analysis of 20,000 full-length cDNA clones from cassava reveals lineage specific expansions in gene families related to stress response. Tetsuya Sakurai, et al. BMC Plant Biol. 2007;7:66-66. PMC2245942, F2
Pathway figure: Pathway map of starch and sucrose metabolism
